NCF4 (Homo sapiens): relations recorded in PhosphoSitePlus

NCF4 has its phosphorylation controlled by PRKCA [PMID 9804763, 15035643, 22366891, 34264265]; PRKCD [PMID 9804763, 15035643, 22366891, 34264265].
NCF4 has its state changed by PRKCA [PMID 8089108, 9804763, 11145703, 11917128, 12056906, 12732142 and 9 more]; PRKCD [PMID 8089108, 9804763, 11145703, 11917128, 12056906, 12732142 and 9 more].